Pathway figure: NFKB Dependent and Independent Actions of the IKKs
Paper: Nuclear Factor-Kappa-B Signaling in Lung Development and Disease: One Pathway, Numerous Functions. Cristina M Alvira. Birth Defects Res A Clin Mol Teratol. 2014 Mar;100(3):202-216. PMC4158903, FIGURE 2
Possible Homo sapiens genes, matched automatically to the figure's text: MAPK13, MAPK14, MAPK1, MAPK12, NFKBIA, IKBKB, MAPK8, MAPK9, RELA, MAPK3, CHUK, NFKB1, MAPK10, NFKB2, RELB, MAPK11, REL, FOXO3, CCND1

Caption: NFκB Dependent and Independent Actions of the IKKs. Both IKKα and -β phosphorylate IκB leading to NFκB mediated gene regulation. IKKβ can promote cell proliferation by inhibiting the anti-proliferative effects of FOXO3a, and activating the pro-proliferative MAP kinase pathway. IKKβ can also enhance gene transcription in an NFκB dependent manner by stabilizing mRNA transcripts containing AU-rich element (ARE) motifs. IKKα can either promote proliferation by increasing β-catenin-mediated transcription of cyclin D1, or inhibit proliferation by increasing cyclin D1 degradation. IKKα can also broadly affect gene transcription, independent of NFκB, by regulating chromatin remodeling.
